Propanoate metabolism in Rickettsia helvetica
Subsystem of Lesiczka2024 - Genome-scale metabolic model of Rickettsia helvetica (BioModels MODEL2404170002), a genome-scale metabolic model of Rickettsia helvetica. It holds 7 reactions and 6 genes.
The model assigns no subsystems; reactions are grouped by the KEGG pathway of their KEGG reaction, so a group may be only a fragment of its pathway.

- 2 Acetyl-CoA <=> Acetoacetyl-CoA + CoA in the cytosol. Acetyl-CoA C-acetyltransferase (EC 2.3.1.9), encoded by Ir9_Rh_00257 or Ir9_Rh_00258. Rhea 21036, 21037; KEGG R00238; MetaNetX MNXR95194.
- Acetyl-CoA + ATP + Bicarbonate => ADP + H+ + Malonyl CoA + Phosphate in the cytosol. Acetyl-CoA carboxylase (EC 6.4.1.2), encoded by Ir9_Rh_01315. Rhea 11308, 11309; KEGG R00742; MetaNetX MNXR95219.
- L-Lactaldehyde + NAD+ <=> H+ + Methylglyoxal + NADH in the cytosol. Alcohol dehydrogenase (L-lactaldehyde) (EC 1.1.1.21, 1.1.1.6, 1.1.1.78), no gene assigned. KEGG R02531, R10715; MetaNetX MNXR95715.
- 2-Methylcitrate => Cis-2-Methylaconitate + H2O in the cytosol. 2-methylcitrate dehydratase (EC 4.2.1.79), no gene assigned. Rhea 17725, 17726; KEGG R04424; MetaNetX MNXR101413.
- Cis-2-Methylaconitate + H2O <=> Methylisocitrate in the cytosol. 2-methylisocitrate dehydratase (EC 4.2.1.99), encoded by Ir9_Rh_00351. Rhea 17941, 17942; KEGG R04425; MetaNetX MNXR101580.
- Phosphate + Propanoyl-CoA => CoA + Propanoyl phosphate in the cytosol. Phosphate acetyltransferase (EC 2.3.1.222, 2.3.1.8), no gene assigned. Rhea 28046, 28047; KEGG R00921; MetaNetX MNXR102416.
- ATP + CoA + Succinate <=> ADP + Phosphate + Succinyl-CoA in the cytosol. Succinyl-CoA synthetase (ADP-forming) (EC 6.2.1.5), encoded by Ir9_Rh_01223 or (Ir9_Rh_01223 and Ir9_Rh_01224). Rhea 17661, 17662; KEGG R00405; MetaNetX MNXR104635.